Reaction: D-alanine + H2O = pyruvate + NH4(+) + 2 e(-)
Not balanced or not checked.
Compounds:
- D-alanine (MNXM1105731; chebi:57416), C3H7NO2, charge 0, SMILES C[C@@H]([NH3+])C(=O)[O-]
- H2O (WATER; mnx:WATER), H2O, charge 0, SMILES [H]O[H]
- pyruvate (MNXM23; chebi:15361), C3H3O3, charge -1, SMILES CC(=O)C(=O)[O-]
- NH4(+) (MNXM729302; chebi:28938), H4N, charge 1, SMILES [H][N+]([H])([H])[H]
- e(-) (MNXM861; chebi:10545)

The same reaction in each source database:
- MetaCyc: pyruvate + ammonium + 2 H+ + 2 E- => D-alanine + H2O
- ModelSEED: NH3 + Pyruvate + 2 H+ + 2 e- = H2O + D-Alanine

Names: RXN0-6684.c

Source identifiers: MetaCyc RXN0-6684, ModelSEED rxn26443
MetaNetX MNXR123327
